Reactions recorded in ECMDB (Escherichia coli K-12 MG1655)

3-Sulfinoalanine => Hypotaurine + Carbon dioxide (PW_R002554)
Cysteic acid => Taurine + Carbon dioxide (PW_R002556)
L-Glutamic acid + Hydrogen ion + L-Glutamate => Carbon dioxide + 4-(Glutamylamino) butanoate (PW_R005146)
Taurine + (5-L-Glutamyl)-peptide => 5-L-Glutamyl-taurine + Peptide (PW_R002557)
Taurine + Oxoglutaric acid + Oxygen => Sulfite + Succinic acid + Aminoacetaldehyde + Carbon dioxide (PW_R002558)
Taurine + Oxoglutaric acid + Oxygen => Sulfite + Succinic acid + Carbon dioxide + Hydrogen ion + Aminoacetaldehyde (PW_R003461)
Diadenosine pentaphosphate + Water => ADP + Adenosine triphosphate + 2 Hydrogen ion (PMID 21988831)
Acetyl-CoA + Water + Oxalacetic acid => Citric acid + Coenzyme A (PW_R002575)
Isocitric acid + NAD => Oxoglutaric acid + Carbon dioxide + NADH + Hydrogen ion (PW_R002576)
D-threo-Isocitric acid + NADP => Carbon dioxide + NADPH + Oxoglutaric acid (PW_R002591)
Oxoglutaric acid + NAD + Coenzyme A => Succinyl-CoA + NADH + Hydrogen ion + Carbon dioxide (PW_R002577)
Succinyl-CoA + Phosphate + Guanosine diphosphate <=> Succinic acid + Coenzyme A + Guanosine triphosphate (PW_R002578)
Adenosine triphosphate + Itaconic acid + Coenzyme A => Adenosine diphosphate + Phosphate + Itaconyl-CoA + ADP (PW_R005177)
L-Malic acid <=> Fumaric acid + Water (PW_R002579)
L-Malic acid + NAD <=> Oxalacetic acid + NADH + Hydrogen ion (PW_R002580)
Adenosine triphosphate + Pyruvic acid + Hydrogen carbonate => Adenosine diphosphate + Phosphate + Oxalacetic acid + ADP (PW_R002581)
P1,P4-Bis(5'-guanosyl) tetraphosphate + Water => 2 Guanosine diphosphate + 2 Hydrogen ion (PMID 21988831)
Succinic acid + Ubiquinone-10 + FAD <=> Fumaric acid + QH2 + FADH2 (PW_R002582)
Citric acid <=> cis-Aconitic acid + Water (PW_R002583)
cis-Aconitic acid + Water <=> Isocitric acid (PW_R002584)
Adenosine triphosphate + L-Alanine + tRNA(Ala) => Adenosine monophosphate + Pyrophosphate + L-alanyl-tRNA(Ala) (PW_R002585)
L-Alanine + Oxoglutaric acid <=> L-Glutamic acid + Pyruvic acid + L-Glutamate (PW_R002586)
L-Alanine + Glyoxylic acid <=> Glycine + Pyruvic acid (PW_R002587)
Oxalacetic acid + Water + Acetyl-CoA => Citric acid + Coenzyme A + Hydrogen ion (PW_R002588)
Citric acid => Water + cis-Aconitic acid (PW_R002589)
cis-Aconitic acid + Water => D-threo-Isocitric acid (PW_R002590)
D-threo-Isocitric acid + NADP => Carbon dioxide + NADPH + Oxoglutaric acid (PW_R002592)
L-Arabinose <=> L-Ribulose (R01761; PMID 22102590, 21988831)
Oxoglutaric acid + NAD + Coenzyme A => NADH + Carbon dioxide + Succinyl-CoA (PW_R002608)
Succinyl-CoA + Adenosine diphosphate + Phosphate + ADP => Adenosine triphosphate + Coenzyme A + Succinic acid (PW_R002618)
Succinic acid + Ubiquinone-1 => Ubiquinol-1 + Fumaric acid (PW_R002619)
Succinic acid + Ubiquinone-2 => Fumaric acid + Ubiquinol-2 (PW_R003745)
Succinic acid + Ubiquinone-3 => Fumaric acid + Ubiquinol-3 (PW_R003746)
Succinic acid + Ubiquinone-4 => Fumaric acid + Ubiquinol-4 (PW_R003747)
Succinic acid + Ubiquinone-5 => Fumaric acid + Ubiquinol-5 (PW_R003748)
Succinic acid + Ubiquinone-6 => Fumaric acid + Ubiquinol-6 (PW_R003749)
Succinic acid + Ubiquinone-7 => Fumaric acid + Ubiquinol-7 (PW_R003750)
Succinic acid + Ubiquinone-8 => Fumaric acid + Ubiquinol 8 + Ubiquinol-8 (PW_R003751)
Adenosine triphosphate + L-Ribulose => ADP + Hydrogen ion + L-Ribulose 5-phosphate (R02439; PMID 21988831)
Succinic acid + Coenzyme Q9 => Fumaric acid + Ubiquinol-9 (PW_R003752)
Succinic acid + Ubiquinone-10 => Fumaric acid + Ubiquinol-10 (PW_R003753)
Fumaric acid + Water => L-Malic acid (PW_R002624)
L-Malic acid + NAD => Oxalacetic acid + NADH + Hydrogen ion (PW_R002625)
L-Malic acid + Quinone => Oxalacetic acid + Hydroquinone (PW_R002630)
beta-D-Glucose 6-phosphate => Fructose 6-phosphate (PW_R002631)
D-tagatofuranose 6-phosphate => β-D-glucose 6-phosphate (PW_R002939)
β-D-glucose 6-phosphate <=> D-tagatofuranose 6-phosphate (PW_R002958)
D-tagatofuranose 6-phosphate => beta-D-Glucose 6-phosphate (PW_R003350)
beta-D-Glucose 6-phosphate => beta-D-Fructose 6-phosphate (PW_R003448)
3-Isopropylmalate + NAD => 2-Isopropyl-3-oxosuccinate + Hydrogen ion + NADH (R04426; PMID 21988831)
Fructose 6-phosphate + Phosphate => Fructose 1,6-bisphosphate + Water (PW_R002632)
Fructose 6-phosphate + Adenosine triphosphate => Fructose 1,6-bisphosphate + Adenosine diphosphate + Hydrogen ion + ADP (PW_R002633)
Fructose 1,6-bisphosphate <=> D-Glyceraldehyde 3-phosphate + Dihydroxyacetone phosphate (PW_R002634)
D-Glyceraldehyde 3-phosphate + NAD + Phosphate => Glyceric acid 1,3-biphosphate + NADH + Hydrogen ion (PW_R002635)
Glyceric acid 1,3-biphosphate + NADH + Hydrogen ion => NAD + Phosphate + D-Glyceraldehyde 3-phosphate (PW_R002935)
Glyceric acid 1,3-biphosphate + Adenosine diphosphate + ADP => Adenosine triphosphate + 3-Phosphoglyceric acid + 3-Phosphoglycerate (PW_R002636)
3-Phosphoglyceric acid + Adenosine triphosphate + 3-Phosphoglycerate => Adenosine diphosphate + Glyceric acid 1,3-biphosphate + ADP (PW_R002934)
3-Phosphoglyceric acid + Adenosine triphosphate + 3-Phosphoglycerate => 3-phospho-D-glyceroyl phosphate + Adenosine diphosphate + ADP (PW_R003848)
3-Phosphoglyceric acid + 3-Phosphoglycerate => 2-Phospho-D-glyceric acid (PW_R002637)
2-Phosphoglyceric acid => 3-Phosphoglyceric acid + 3-Phosphoglycerate (PW_R002933)